enviPath rule 1-Hydroxylamino, 4-unsubstituted benzenoid + 1-Hydroxylamino, 2-unsubstituted benzenoid > 4-Aminophenol derivative + 1-Amino-2-hydroxybenzenoid: [H:9][#8:4]-[#7:3]([H:10])-[c:1]1[c:5][c:6][c:7][c:8][c:2]1[H:11]>>[H:9][#8:4]-[c:2]1[c:8][c:7][c:6][c:5][c:1]1-[#7:3]([H:10])[H:11]

[H:9][#8:4]-[#7:3]([H:10])-[c:1]1[c:5][c:6][c:7][c:8][c:2]1[H:11]
[H:9][#8:4]-[c:2]1[c:8][c:7][c:6][c:5][c:1]1-[#7:3]([H:10])[H:11]